arsenite
Rattus norvegicus, Comparative Toxicogenomics Database, MeSH C015001

Arsenite results in increased expression of protein:
- Cdh2, Ctnnb1, Exoc6, Hspd1, Sod1, Txn1, Vim (PMID 21344382)
- Akr1b15, Cryab, Ftl1, Hmox1, Hspa1b, Hspb1 (PMID 15175009)
- Agt, Il1b, Il6, Tnf (PMID 34339004)
- Atf6, Bcl2, Ddit3 (PMID 18077580)
- Bax, Casp3, Sqstm1 (PMID 29324385)
- Atf4 (PMID 18226606)
- Ptgs2 (PMID 20377179)

Arsenite results in increased expression of mRNA:
- Dnajb9, Fgf21, Hspa5, Ppp1r15a (PMID 23123503)
- Aldh1a1, Areg, Esr1 (PMID 25543096)
- Atf4, Ddit3 (PMID 22425709)
- Mt1a, Mt2 (PMID 1493605)
- Capn10 (PMID 18597805)
- Casp9 (PMID 29324385)
- Cryab (PMID 8769853)
- Cybb (PMID 34339004)
- Myc (PMID 9848127)
- Tat (PMID 15310238)
- Timp1 (PMID 18296743)

Arsenite results in decreased expression of protein:
- Cabp1, Cdh1, Krt8, Pgam1, Rcn3, Rgs9 (PMID 21344382)
- Bcl2, Gpx1, Mapk3, Rela (PMID 29324385)
- Comt, Fto, Slc6a3, Th (PMID 29982692)
- Casp3 (PMID 18077580)
- Gapdh (PMID 15175009)
- Nefl (PMID 18242949)

Arsenite results in increased phosphorylation of protein:
- Mapk1, Mapk3, Mapk14, Rps6kb1 (PMID 17038550)
- Akt1 (PMID 20377179)
- Hsf1 (PMID 9764755)

Arsenite results in increased activity of protein:
- Casp12 (PMID 18077580)
- Casp3 (PMID 18226606)
- Elk1 (PMID 10445758)
- Nr3c1 (PMID 15310238)
- Ptgs2 (PMID 34339004)

Arsenite results in decreased activity of protein:
- Cat, Gsr (PMID 34339004)
- Alad (PMID 15202869)
- Nr3c1 (PMID 15310238)

Arsenite results in increased expression of:
- Fos, Hmox1, Myc (PMID 10445758)

Arsenite affects the activity of protein:
- Anxa1 (PMID 20655937)

Arsenite results in decreased phosphorylation of protein:
- Foxo1 (PMID 29324385)

Arsenite affects the localization of protein:
- Slc2a4 (PMID 17038550)

Arsenite results in decreased degradation of protein:
- Snap25 (PMID 18597805)

Interactions in context:
- ABCC2 protein results in increased transport of arsenite (PMID 17467962)
- [sodium arsenite results in increased abundance of arsenite] which results in decreased activity of ACHE protein (PMID 35307918)
- Telmisartan inhibits the reaction [arsenite results in increased expression of AGT protein] (PMID 34339004)
- arsenite inhibits the reaction [Tetrachlorodibenzodioxin promotes the reaction [[AHR protein co-treated with ARNT protein] binds to CYP1A1 promoter]] (PMID 22159698)
- arsenite inhibits the reaction [Tetrachlorodibenzodioxin results in increased activity of and results in increased localization of [AHR protein co-treated with ARNT protein]] (PMID 22159698)
- arsenite inhibits the reaction [Tetrachlorodibenzodioxin results in increased localization of AHR protein] (PMID 22159698)
- arsenite promotes the reaction [AIP protein binds to AHR protein] (PMID 22159698)
- [Tetrachlorodibenzodioxin co-treated with arsenite] results in decreased expression of AHR protein (PMID 22159698)
- Tetrachlorodibenzodioxin inhibits the reaction [arsenite promotes the reaction [AIP protein binds to AHR protein]] (PMID 22159698)
- Acetylcysteine inhibits the reaction [arsenite results in increased expression of AKR1B8 protein] (PMID 15175009)
- Glutathione inhibits the reaction [arsenite results in increased expression of AKR1B8 protein] (PMID 15175009)
- arsenite results in decreased expression of and results in decreased phosphorylation of AKT1 protein (PMID 29324385)
- Quercetin inhibits the reaction [arsenite results in increased phosphorylation of AKT1 protein] (PMID 20377179)
- Selenium inhibits the reaction [arsenite results in decreased expression of and results in decreased phosphorylation of AKT1 protein] (PMID 29324385)
- monoisoamyl-2,3-dimercaptosuccinate inhibits the reaction [arsenite results in decreased activity of ALAD protein] (PMID 15202869)
- Succimer inhibits the reaction [arsenite results in decreased activity of ALAD protein] (PMID 15202869)
- arsenite affects the reaction [[Magnesium co-treated with Adenosine Triphosphate] affects the activity of ANXA1 protein] (PMID 20655937)
- Acetylcysteine inhibits the reaction [arsenite results in increased expression of ATF6 protein] (PMID 18077580)
- Selenium inhibits the reaction [arsenite results in increased expression of BAX protein] (PMID 29324385)
- Acetylcysteine inhibits the reaction [arsenite results in increased expression of BCL2 protein] (PMID 18077580)
- Acetylcysteine inhibits the reaction [arsenite results in increased activity of CASP12 protein] (PMID 18077580)
- GDNF protein inhibits the reaction [arsenite results in increased activity of CASP12 protein] (PMID 18226606)
- salubrinal inhibits the reaction [arsenite results in increased activity of CASP12 protein] (PMID 18226606)
- Acetylcysteine inhibits the reaction [arsenite results in decreased expression of CASP3 protein] (PMID 18077580)
- GDNF protein inhibits the reaction [arsenite results in increased activity of CASP3 protein] (PMID 18226606)
- Selenium inhibits the reaction [arsenite results in increased expression of CASP3 protein] (PMID 29324385)
- Selenium inhibits the reaction [arsenite results in increased expression of CASP9 mRNA] (PMID 29324385)
- CAT protein results in decreased oxidation of arsenite (PMID 18619986)
- [CAT protein results in decreased oxidation of arsenite] which results in decreased chemical synthesis of arsenic acid (PMID 18619986)
- Telmisartan inhibits the reaction [arsenite results in decreased activity of CAT protein] (PMID 34339004)
- 9-deoxy-delta-9-prostaglandin D2 promotes the reaction [arsenite results in increased expression of CRYAB mRNA] (PMID 9066782)
- 9-deoxy-delta-9-prostaglandin D2 promotes the reaction [arsenite results in increased expression of CRYAB protein] (PMID 9066782)
- Acetylcysteine inhibits the reaction [arsenite results in increased expression of CRYAB protein] (PMID 15175009)
- Bucladesine inhibits the reaction [arsenite results in increased expression of CRYAB protein] (PMID 8769853)
- Cholera Toxin inhibits the reaction [arsenite results in increased expression of CRYAB protein] (PMID 8769853)
- Colforsin inhibits the reaction [arsenite results in increased expression of CRYAB protein] (PMID 8769853)
- [Curcumin co-treated with arsenite] results in increased expression of CRYAB mRNA (PMID 9764755)
- Curcumin promotes the reaction [arsenite results in increased expression of CRYAB protein] (PMID 9764755)
- Dinoprostone promotes the reaction [arsenite results in increased expression of CRYAB mRNA] (PMID 9066782)
- Dinoprostone promotes the reaction [arsenite results in increased expression of CRYAB protein] (PMID 9066782)
- Glutathione inhibits the reaction [arsenite results in increased expression of CRYAB protein] (PMID 15175009)
- Isoproterenol inhibits the reaction [arsenite results in increased expression of CRYAB protein] (PMID 8769853)
- prostaglandin A1 promotes the reaction [arsenite results in increased expression of CRYAB mRNA] (PMID 9066782)
- prostaglandin A1 promotes the reaction [arsenite results in increased expression of CRYAB protein] (PMID 9066782)
- prostaglandin A2 promotes the reaction [arsenite results in increased expression of CRYAB mRNA] (PMID 9066782)
- prostaglandin A2 promotes the reaction [arsenite results in increased expression of CRYAB protein] (PMID 9066782)
- Prostaglandin D2 promotes the reaction [arsenite results in increased expression of CRYAB protein] (PMID 9066782)
- Telmisartan inhibits the reaction [arsenite results in increased expression of CYBB mRNA] (PMID 34339004)
- arsenite inhibits the reaction [Tetrachlorodibenzodioxin results in increased expression of and results in increased activity of CYP1A1 protein] (PMID 22159698)
- arsenite inhibits the reaction [Tetrachlorodibenzodioxin results in increased expression of CYP1A1 mRNA] (PMID 22159698)
- Hemin inhibits the reaction [arsenite inhibits the reaction [Tetrachlorodibenzodioxin results in increased activity of CYP1A1 protein]] (PMID 22159698)
- tin mesoporphyrin inhibits the reaction [arsenite inhibits the reaction [Tetrachlorodibenzodioxin results in increased activity of CYP1A1 protein]] (PMID 22159698)
- arsenite inhibits the reaction [Tetrachlorodibenzodioxin results in increased expression of and results in increased activity of CYP1A2 protein] (PMID 22159698)
- arsenite inhibits the reaction [Tetrachlorodibenzodioxin results in increased expression of CYP1A2 mRNA] (PMID 22159698)
- Hemin inhibits the reaction [arsenite inhibits the reaction [Tetrachlorodibenzodioxin results in increased activity of CYP1A2 protein]] (PMID 22159698)
- tin mesoporphyrin inhibits the reaction [arsenite inhibits the reaction [Tetrachlorodibenzodioxin results in increased activity of CYP1A2 protein]] (PMID 22159698)
- arsenite inhibits the reaction [Rifampin results in increased expression of and results in increased activity of CYP3A2 protein] (PMID 22159698)
- arsenite inhibits the reaction [Rifampin results in increased expression of CYP3A2 mRNA] (PMID 22159698)
- arsenite inhibits the reaction [Rifampin results in increased expression of and results in increased activity of CYP3A23-3A1 protein] (PMID 22159698)
- arsenite inhibits the reaction [Rifampin results in increased expression of CYP3A23-3A1 mRNA] (PMID 22159698)
- Acetylcysteine inhibits the reaction [arsenite results in increased expression of DDIT3 protein] (PMID 18077580)
- SB 203580 results in decreased activity of [arsenite co-treated with EGF protein] (PMID 9733710)
- Selenium inhibits the reaction [arsenite results in decreased phosphorylation of FOXO1 protein] (PMID 29324385)
- Acetylcysteine inhibits the reaction [arsenite results in increased expression of FTL1 protein] (PMID 15175009)
- Glutathione inhibits the reaction [arsenite results in increased expression of FTL1 protein] (PMID 15175009)
- Acetylcysteine inhibits the reaction [arsenite results in decreased expression of GAPDH protein] (PMID 15175009)
- Glutathione inhibits the reaction [arsenite results in decreased expression of GAPDH protein] (PMID 15175009)
- Selenium inhibits the reaction [arsenite results in decreased expression of GPX1 protein] (PMID 29324385)
- Telmisartan inhibits the reaction [arsenite results in decreased activity of GSR protein] (PMID 34339004)
- Acetylcysteine inhibits the reaction [arsenite results in increased expression of HMOX1 protein] (PMID 15175009, 18077580)
- [arsenite co-treated with Rifampin] results in increased expression of HMOX1 mRNA (PMID 22159698)
- [arsenite co-treated with Tetrachlorodibenzodioxin] results in increased expression of HMOX1 mRNA (PMID 22159698)
- Glutathione inhibits the reaction [arsenite results in increased expression of HMOX1 protein] (PMID 15175009)
- [sodium arsenite results in increased abundance of arsenite] which results in increased expression of HMOX1 mRNA (PMID 31272005)
- [arsenite co-treated with Curcumin] results in increased phosphorylation of HSF1 protein (PMID 9764755)
- Acetylcysteine inhibits the reaction [arsenite results in increased expression of HSPA1B protein] (PMID 15175009)
- Glutathione inhibits the reaction [arsenite results in increased expression of HSPA1B protein] (PMID 15175009)
- Acetylcysteine inhibits the reaction [arsenite results in increased expression of HSPB1 protein] (PMID 15175009)
- Glutathione inhibits the reaction [arsenite results in increased expression of HSPB1 protein] (PMID 15175009)
- Telmisartan inhibits the reaction [arsenite results in increased expression of IL1B protein] (PMID 34339004)
- Telmisartan inhibits the reaction [arsenite results in increased expression of IL6 protein] (PMID 34339004)
- arsenite results in increased phosphorylation of and results in increased activity of MAPK1 protein (PMID 21344382)
- Quercetin inhibits the reaction [arsenite results in increased phosphorylation of MAPK1 protein] (PMID 20377179)
- U 0126 inhibits the reaction [arsenite results in increased phosphorylation of and results in increased activity of MAPK1 protein] (PMID 21344382)
- arsenite results in increased phosphorylation of and results in increased activity of MAPK3 protein (PMID 21344382)
- Quercetin inhibits the reaction [arsenite results in increased phosphorylation of MAPK3 protein] (PMID 20377179)
- Selenium inhibits the reaction [arsenite results in decreased expression of MAPK3 protein] (PMID 29324385)
- [sodium arsenite results in increased abundance of arsenite] which results in decreased expression of MIR134 mRNA (PMID 31555879)
- [sodium arsenite results in increased abundance of arsenite] which results in increased expression of MIR146A mRNA (PMID 31555879)
- [sodium arsenite results in increased abundance of arsenite] which results in increased expression of MIR29B1 mRNA (PMID 31555879)
- [sodium arsenite results in increased abundance of arsenite] which results in increased expression of MIR369 mRNA (PMID 31555879)
- [sodium arsenite results in increased abundance of arsenite] which results in decreased expression of MIR409 mRNA (PMID 31555879)
- [sodium arsenite results in increased abundance of arsenite] which results in decreased expression of MIR410 mRNA (PMID 31555879)
- [sodium arsenite results in increased abundance of arsenite] which results in decreased expression of MIR541 mRNA (PMID 31555879)
- [sodium arsenite results in increased abundance of arsenite] which results in decreased expression of MIR708 mRNA (PMID 31555879)
- [sodium arsenite results in increased abundance of arsenite] which results in increased expression of MIR708 mRNA (PMID 31555879)
- arsenite results in decreased expression of and results in decreased phosphorylation of MTOR protein (PMID 29324385)
- Selenium inhibits the reaction [arsenite results in decreased expression of and results in decreased phosphorylation of MTOR protein] (PMID 29324385)
- Glutathione inhibits the reaction [arsenite results in increased expression of MYC mRNA] (PMID 9848127)
- arsenite inhibits the reaction [Rifampin results in increased localization of NR1I2 protein] (PMID 22159698)
- arsenite promotes the reaction [NR3C1 protein results in increased expression of TAT mRNA] (PMID 15310238)
- 2-(4-morpholinyl)-8-phenyl-4H-1-benzopyran-4-one inhibits the reaction [arsenite results in increased expression of PTGS2 protein] (PMID 20377179)
- Quercetin inhibits the reaction [arsenite results in increased expression of PTGS2 protein] (PMID 20377179)
- Telmisartan inhibits the reaction [arsenite results in increased activity of PTGS2 protein] (PMID 34339004)
- Selenium inhibits the reaction [arsenite results in decreased expression of RELA protein] (PMID 29324385)
- Quercetin inhibits the reaction [arsenite results in increased phosphorylation of RPS6KB1 protein] (PMID 20377179)
- [alpha-Tocopherol co-treated with Ascorbic Acid] inhibits the reaction [arsenite results in increased expression of SOD1 protein] (PMID 21344382)
- Selenium inhibits the reaction [arsenite results in increased expression of SQSTM1 protein] (PMID 29324385)
- Telmisartan inhibits the reaction [arsenite results in increased expression of TNF protein] (PMID 34339004)
- [alpha-Tocopherol co-treated with Ascorbic Acid] inhibits the reaction [arsenite results in increased expression of TXN1 protein] (PMID 21344382)

Effects on cell and tissue processes:
- arsenite inhibits the reaction [Glucose results in increased aerobic respiration], in Insulin-Secreting Cells, Cell Line (PMID 28956099)
- arsenite inhibits the reaction [Pyruvic Acid results in increased aerobic respiration], in Insulin-Secreting Cells, Cell Line (PMID 28956099)
- arsenite results in increased apoptotic process, in Cerebellum, Neurons, Cells, Cultured (PMID 12803490)
- Calcium affects the reaction [arsenite results in increased apoptotic process], in Cerebellum, Neurons, Cells, Cultured (PMID 12803490)
- Nifedipine promotes the reaction [arsenite results in increased apoptotic process], in Cerebellum, Neurons, Cells, Cultured (PMID 12803490)
- [Nifedipine results in decreased calcium-mediated signaling] inhibits the reaction [arsenite results in increased apoptotic process], in Cerebellum, Neurons, Cells, Cultured (PMID 12803490)
- [Foscarnet results in decreased arsenate ion transmembrane transport] which results in decreased abundance of arsenite, in Urine (PMID 11509741)
- [Foscarnet results in decreased arsenate ion transmembrane transport] which results in decreased abundance of arsenite, in Bile (PMID 11509741)
- [Selenium results in decreased arsenite transport] which results in decreased import of arsenite, in PC12 Cells (PMID 29324385)
- arsenite results in decreased cell growth, in PC12 Cells (PMID 29324385)
- Selenium inhibits the reaction [arsenite results in decreased cell growth], in PC12 Cells (PMID 29324385)
- Buthionine Sulfoximine promotes the reaction [[sodium arsenite results in increased abundance of arsenite] which results in decreased cell migration], in Neural Stem Cells (PMID 31272005)
- [sodium arsenite results in increased abundance of arsenite] which results in decreased cell migration, in Neural Stem Cells (PMID 31272005)
- Buthionine Sulfoximine promotes the reaction [[sodium arsenite results in increased abundance of arsenite] which results in decreased cellular metabolic process], in Neural Stem Cells (PMID 31272005)
- [sodium arsenite results in increased abundance of arsenite] which results in decreased cellular metabolic process, in Neural Stem Cells (PMID 31272005)
- arsenite results in increased cellular response to DNA damage stimulus, in PC12 Cells (PMID 29324385)
- Selenium inhibits the reaction [arsenite results in increased cellular response to DNA damage stimulus], in PC12 Cells (PMID 29324385)
- ANG protein promotes the reaction [arsenite results in increased endonucleolytic cleavage involved in tRNA processing], in PC12 Cells (PMID 29431851)
- arsenite results in increased endonucleolytic cleavage involved in tRNA processing, in PC12 Cells (PMID 29431851)
- arsenite results in decreased fatty acid beta-oxidation, in Liver (PMID 39620)
- arsenite results in decreased glutathione biosynthetic process, in PC12 Cells (PMID 29324385)
- arsenite results in decreased glutathione biosynthetic process, in Blood (PMID 29596344)
- Selenium inhibits the reaction [arsenite results in decreased glutathione biosynthetic process], in PC12 Cells (PMID 29324385)
- arsenite affects glutathione metabolic process, in Aorta (PMID 34339004)
- [arsenite affects glutathione metabolic process] which results in decreased abundance of Glutathione, in Aorta (PMID 34339004)
- Buthionine Sulfoximine inhibits the reaction [[[sodium arsenite results in increased abundance of arsenite] which affects glutathione metabolic process] which results in increased abundance of Glutathione], in Neural Stem Cells (PMID 31272005)
- [sodium arsenite results in increased abundance of arsenite] which affects glutathione metabolic process, in Neural Stem Cells (PMID 31272005)
- [[sodium arsenite results in increased abundance of arsenite] which affects glutathione metabolic process] which results in increased abundance of Glutathione, in Neural Stem Cells (PMID 31272005)
- Telmisartan inhibits the reaction [[arsenite affects glutathione metabolic process] which results in decreased abundance of Glutathione], in Aorta (PMID 34339004)
- arsenite results in decreased glutathione peroxidase activity, in Aorta (PMID 34339004)
- Telmisartan inhibits the reaction [arsenite results in decreased glutathione peroxidase activity], in Aorta (PMID 34339004)
- arsenite results in increased lactate dehydrogenase activity, in PC12 Cells, Extracellular Space (PMID 29324385)
- Selenium inhibits the reaction [arsenite results in increased lactate dehydrogenase activity], in PC12 Cells, Extracellular Space (PMID 29324385)
- arsenite affects lipid catabolic process, in Aorta (PMID 34339004)
- [arsenite affects lipid catabolic process] which results in increased abundance of Malondialdehyde, in Aorta (PMID 34339004)
- arsenite results in increased lipid catabolic process, in PC12 Cells (PMID 29324385)
- Selenium inhibits the reaction [arsenite results in increased lipid catabolic process], in PC12 Cells (PMID 29324385)
- Telmisartan inhibits the reaction [[arsenite affects lipid catabolic process] which results in increased abundance of Malondialdehyde], in Aorta (PMID 34339004)
- arsenite results in increased negative regulation of dopamine biosynthetic process, in PC12 Cells (PMID 29982692)
- FTO protein affects the reaction [arsenite results in increased negative regulation of dopamine biosynthetic process], in PC12 Cells (PMID 29982692)
- arsenite results in increased negative regulation of insulin secretion involved in cellular response to glucose stimulus, in Insulin-Secreting Cells, Cell Line (PMID 28956099)
- Buthionine Sulfoximine promotes the reaction [[sodium arsenite results in increased abundance of arsenite] which results in decreased neuron differentiation], in Neural Stem Cells (PMID 31272005)
- [sodium arsenite results in increased abundance of arsenite] which results in decreased neuron differentiation, in Neural Stem Cells (PMID 31272005)
- Buthionine Sulfoximine promotes the reaction [[sodium arsenite results in increased abundance of arsenite] which results in decreased oligodendrocyte differentiation], in Neural Stem Cells (PMID 31272005)
- [sodium arsenite results in increased abundance of arsenite] which results in decreased oligodendrocyte differentiation, in Neural Stem Cells (PMID 31272005)
- arsenite affects prostaglandin metabolic process, in Aorta (PMID 34339004)
- [arsenite affects prostaglandin metabolic process] which results in increased abundance of Dinoprostone, in Aorta (PMID 34339004)
- Telmisartan inhibits the reaction [[arsenite affects prostaglandin metabolic process] which results in increased abundance of Dinoprostone], in Aorta (PMID 34339004)
- arsenite results in increased protein ubiquitination, in PC12 Cells (PMID 29324385)
- Selenium inhibits the reaction [arsenite results in increased protein ubiquitination], in PC12 Cells (PMID 29324385)
- arsenite affects superoxide anion generation, in Aorta (PMID 34339004)
- [arsenite affects superoxide anion generation] which results in increased abundance of Superoxides, in Aorta (PMID 34339004)
- Telmisartan inhibits the reaction [[arsenite affects superoxide anion generation] which results in increased abundance of Superoxides], in Aorta (PMID 34339004)
- arsenite results in decreased superoxide dismutase activity, in Blood (PMID 29596344)
- arsenite results in decreased superoxide dismutase activity, in Aorta (PMID 34339004)
- Telmisartan inhibits the reaction [arsenite results in decreased superoxide dismutase activity], in Aorta (PMID 34339004)
